4-Androsten-11beta-ol-3,17-dione (cpd03135) in ModelSEED biochemistry

formula C19H26O3, charge 0, mass 302.0; SMILES C[C@]12CCC(=O)C=C1CC[C@@H]1[C@@H]2[C@@H](O)C[C@]2(C)C(=O)CC[C@@H]12; InChIKey WSCUHXPGYUMQEX-KCZNZURUSA-N

Synonyms: 11OHA4; 11beta-Hydroxy-4-androstene-3,17-dione; 11beta-Hydroxyandrost-4-ene-3,17-dione; 11beta-hydroxy-4-androstene-3,17-dione; 11beta-hydroxyandrost-4-ene-3,17-dione; 11beta-hydroxyandrostenedione; Androst-4-ene-3,17-dione-11beta-ol

KEGG C05284; MetaCyc CPD-23964; ChEBI 27967

Formed in:
- O2 + Androstenedione + Reduced adrenodoxin <=> H2O + 4-Androsten-11beta-ol-3,17-dione + Oxidized adrenodoxin (rxn06229, EC 1.14.15.4)
- NAD + 11beta-Hydroxytestosterone <=> NADH + H+ + 4-Androsten-11beta-ol-3,17-dione (rxn14007, EC 1.1.1.62)
- NADP + 11beta-Hydroxytestosterone <=> NADPH + H+ + 4-Androsten-11beta-ol-3,17-dione (rxn14276, EC 1.1.1.62)
- O2 + 2 H+ + Androstenedione + 2 Reduced-adrenal-ferredoxins <=> H2O + 4-Androsten-11beta-ol-3,17-dione + 2 Oxidized-adrenal-ferredoxins (rxn57267)
- NADP + 11beta-hydroxy-5alpha-androstanedione <=> NADPH + H+ + 4-Androsten-11beta-ol-3,17-dione (rxn58540)
Consumed in:
- NAD + 4-Androsten-11beta-ol-3,17-dione <=> NADH + H+ + Adrenosterone (rxn03255, EC 1.1.1.146)
- NADP + 4-Androsten-11beta-ol-3,17-dione <=> NADPH + H+ + Adrenosterone (rxn03256, EC 1.1.1.146)
- 4-Androsten-11beta-ol-3,17-dione => Cortisol (rxn15896)